Protein BNI1 (BNI1, YNL271C, UniProt P41832); also called Pointed projection formation protein 3, Sensitive to high expression protein 5, Synthetic lethal 39

Organism: Saccharomyces cerevisiae S288C
General function: regulation of protein localization
Specific function: Required for the assembly of F-actin structures, such as actin cables and stress fibers. Nucleates actin filaments. Binds to the barbed end of the actin filament and acts as leaky capper, slowing both polymerization and depolymerization. Protects the growing actin fiber from tight capping proteins and so increases the time of elongation and the total amount of F-actin. May organize microtubules by mediating spindle positioning and movement in the budding process. Potential target of the RHO family members.

Pathways
Stress-activated signalling pathways: cell wall stress test 1 (PW007861); Stress-activated signalling pathways: pheromone stress test 1 (PW012843)

Gene Ontology
Function: cellular bud tip; actomyosin contractile ring actin filament bundle assembly; incipient cellular bud site; mating projection tip; regulation of protein localization; identical protein binding; budding cell apical bud growth; polarisome; positive regulation of actin cytoskeleton reorganization; establishment of mitotic spindle orientation; profilin binding; actin filament bundle assembly; barbed-end actin filament capping; formin-nucleated actin cable assembly; actin filament; ruffle membrane; cellular bud neck; actin nucleation